EC 2.3.2.2: gamma-glutamyltransferase (BRENDA) (part 10 of 15)
Reaction: a (5-L-glutamyl)-peptide + an amino acid = a peptide + a 5-L-glutamyl amino acid

Protein in Mus musculus: Swiss albino and RIII strain, both infected with mammary tumour virus, uninfected: C57BL strain [Franþois 1979]; studied in [Allison 1985, Tate 1985, Hiramatsu 2007, Wainford 2008]; Ggt1 (Q60928) [Storozhenko 2002]
Reaction and mechanism in Mus musculus: a (5-L-glutamyl)-peptide + an amino acid = a peptide + a 5-L-glutamyl amino acid (mechanism) [Allison 1985, Tate 1985]; a (5-L-glutamyl)-peptide + an amino acid = a peptide + a 5-L-glutamyl amino acid (structure) [Tate 1985]
Natural substrates and products in Mus musculus: (5-L-glutamyl)-peptide + acceptor + H+ -> peptide + 5-L-glutamyl amino acid (involved in amino acid transport systems, processing of mercapturic acids, and in pathways of metabolism of prostaglandins, estrogens and leukotrienes) [Allison 1985]; (5-L-glutamyl)-peptide + acceptor + H+ <=> peptide + 5-L-glutamyl amino acid (involved in amino acid transport systems, processing of mercapturic acids, and in pathways of metabolism of prostaglandins, estrogens and leukotrienes) [Tate 1985]; glutathione + an amino acid => L-cysteinylglycine + 5-L-glutamyl-amino acid (involved in 5-L-glutamyl cycle of glutathione metabolism) [Tate 1985]; glutathione + an amino acid => L-cysteinylglycine + 5-L-glutamyl-amino acid (initial step of glutathione degradation) [Tate 1985]
Substrates and products in Mus musculus: (5-L-glutamyl)-peptide + acceptor + H+ -> peptide + 5-L-glutamyl amino acid [Franþois 1979]; 5-L-glutamyl-4-nitroanilide + glycylglycine -> 4-nitroaniline + 5-L-glutamylglycylglycine [Franþois 1979, Tate 1985]; 5-L-glutamyl-4-nitroanilide + L-methionine -> 4-nitroaniline + 5-L-glutamyl-L-methionine (44% activity, viral enzyme) [Franþois 1979]; glutathione + acceptor -> cysteinylglycine + 5-L-glutamyl-acceptor [Franþois 1979, Allison 1985]; L-Glu-4-nitroanilide + glutathione -> 4-nitroaniline + 5-L-glutamyl-glutathione [Franþois 1979]; (5-L-glutamyl)-peptide + acceptor + H+ -> peptide + 5-L-glutamyl amino acid (stereospecificity) [Allison 1985]; (5-L-glutamyl)-peptide + acceptor + H+ -> peptide + 5-L-glutamyl amino acid (acceptor specificity, overview) [Allison 1985, Tate 1985]; (5-L-glutamyl)-peptide + acceptor + H+ -> peptide + 5-L-glutamyl amino acid (donor: glutathione disulfide) [Allison 1985, Tate 1985]; 5-L-glutamyl-4-nitroanilide + L-cysteinylglycine -> 4-nitroaniline + glutathione [Allison 1985]; glutathione + glutathione -> L-cysteinylglycine + 5-glutamyl-glutathione (autotranspeptidation) [Allison 1985]; glutathione + L-cysteinylglycine -> L-cysteinylglycine + glutathione [Allison 1985]; (5-L-glutamyl)-peptide + acceptor + H+ -> peptide + 5-L-glutamyl amino acid (donor binding site reacts with L- and to a lesser extent D-enantiomer) [Tate 1985]; (5-L-glutamyl)-peptide + acceptor + H+ -> peptide + 5-L-glutamyl amino acid (strict L-stereospecificity of 5-Glu-acceptor site) [Tate 1985]; 5-L-glutamyl-7-amido-4-methylcoumarin + glycylglycine -> 7-amino-4-methylcoumarin + 5-L-glutamyl-glycylglycine [Tate 1985]; glutathione + acceptor <=> cysteinylglycine + 5-L-glutamyl-acceptor (acceptor: amino acids) [Tate 1985]; glutathione + glutathione <=> L-cysteinylglycine + 5-glutamyl-glutathione (autotranspeptidation) [Tate 1985]; glutathione + H2O => L-cysteinylglycine + L-glutamate (hydrolase reaction, concurrent to (auto-)transpeptidation) [Tate 1985]
Activators (+) in Mus musculus: hippurate (stimulates hydrolase reaction, inhibits transpeptidation) [Allison 1985, Tate 1985]; Maleate [Allison 1985, Tate 1985]; Free bile acids (activation) [Tate 1985]; Free bile acids (and their glycine and taurine conjugates) [Tate 1985]
Inhibitors (-) in Mus musculus: alpha-ketoglutarate-5-glutamylhydrazone (strong, i.e. GSH-analogue) [Franþois 1979]; glutathione [Franþois 1979]; iodoacetamide [Franþois 1979, Allison 1985]; L- or D-Serine/borate (L-serine/borate, not D-serine/borate) [Franþois 1979]; 5-glutamylhydrazones [Allison 1985, Tate 1985]; 5-L-glutamyl-2-(2-carboxyphenyl)hydrazine (i.e. anthglutin, strong, isolated from Penicillium oxalicum) [Allison 1985]; 6-diazo-5-oxo-L-norleucine [Allison 1985, Tate 1985]; Acetazolamide Maleate [Allison 1985]; Bromocresol green [Allison 1985]; L- or D-Serine/borate [Allison 1985, Tate 1985]; L-(alphaS,5S)-alpha-Amino-3-chloro-4,5-dihydro-5-isoxazole acetic acid [Allison 1985]; L-azaserine [Allison 1985]; phenylhydrazides [Allison 1985]; Sulfobromophthalein derivatives [Allison 1985]; Sulfophthalein derivatives [Allison 1985]; 5-glutamylphenylhydrazides [Tate 1985]; 5-L-glutamyl-2-(2-carboxyphenyl)hydrazine (i.e. anthglutin, strong, in vivo and in vitro, p-derivative less effective) [Tate 1985]; Acetazolamide Maleate (transpeptidase, not hydrolase reaction) [Tate 1985]; Free bile acids and their glycine and taurine conjugates [Tate 1985]; hippurate (transpeptidase, not hydrolase reaction) [Tate 1985]; L-(alphaS,5S)-alpha-Amino-3-chloro-4,5-dihydro-5-isoxazole acetic acid (i.e. AT-125; strong, irreversible) [Tate 1985]; L-azaserine (irreversible inactivation) [Tate 1985]
Ki in Mus musculus: Ki values for diverse amino acids, overview [Allison 1985, Tate 1985]
KM in Mus musculus: 0.67 mM for glutathione [Franþois 1979]; 0.67 mM for L-Glu-4-nitroanilide [Franþois 1979]
Specific activity in Mus musculus: 21.2 µmol/min/mg (partially purified milk fat-globule membrane enzyme) [Franþois 1979]
Function in Mus musculus: physiological function (gamma glutamyltranspeptidase is a key enzyme involved in mediating cisplatin nephrotoxicity, which potentially acts to cleave cisplatin-GSH conjugates to a toxic metabolite) [Wainford 2008]
Localisation in Mus musculus: extracellular (in milk) [Franþois 1979]; membrane [Franþois 1979]; brush border (jejunum, microvilli) [Tate 1985]; extracellular [Tate 1985]; membrane (intrinsic membrane protein) [Tate 1985]
Source tissue in Mus musculus: mammary gland (mammary cell products formed by exocytosis: mammary tumour virus) [Franþois 1979]; milk (in milk of virus infected and uninfected mice, milk fat-globule membrane) [Franþois 1979]; cerebellum [Allison 1985]; kidney [Allison 1985, Tate 1985]; epididymis [Tate 1985]; intestine [Tate 1985]; jejunum (outer space of epithelial membranes) [Tate 1985]; liver [Tate 1985]; distribution [Tate 1985]; pancreas [Tate 1985]; seminal plasma [Tate 1985]; spleen [Tate 1985]
Molecular weight in Mus musculus: viral enzyme of at least MW 400000 [Franþois 1979]; amino acid sequence alignment, enzyme gene family [Storozhenko 2002]
Temperature optimum in Mus musculus: 37 °C (assay at) [Franþois 1979, Allison 1985]
Cloning in Mus musculus: generation of transgenic mice that overexpress gamma-glutamyltransferase in a tissue-specific manner utilizing the Cre-loxP recombination system. Systemic as well as local production of gamma-glutamyltransferase accelerates osteoclast development and bone resorption in vivo by increasing the sensitivity of bone marrow macrophages to receptor activator of nuclear factor-kappaB ligand, an essential cytokine for osteoclastogenesis. Mutated gamma-glutamyltransferase devoid of enzyme activity is as potent as the wild-type molecule in inducing osteoclast formation, suggesting that gamma-glutamyltransferase acts not as an enzyme but as a cytokine [Hiramatsu 2007]
Purification in Mus musculus: partial from mammary-tumour virus and from milk fat-globule membranes, in presence of Triton X-100 [Franþois 1979]
Application in Mus musculus: medicine (given the involvement of GGT in bone and joint diseases characterized by accelerated osteoclast development, GGT may be a novel target for the development of diagnostics and therapeutics) [Hiramatsu 2007]; pharmacology (cisplatin administration significantly elevates blood urea nitrogen and serum creatinine in mice day 4 post-treatment. Inhibition of gamma glutamyltranspeptidase prevents cisplatin nephrotoxicity) [Wainford 2008]
Names used in Mus musculus: GGT [Hiramatsu 2007]

Protein in Mammalia: studied in [Allison 1985, Tate 1985]
Reaction and mechanism in Mammalia: a (5-L-glutamyl)-peptide + an amino acid = a peptide + a 5-L-glutamyl amino acid (mechanism) [Allison 1985, Tate 1985]; a (5-L-glutamyl)-peptide + an amino acid = a peptide + a 5-L-glutamyl amino acid (structure) [Tate 1985]
Natural substrates and products in Mammalia: (5-L-glutamyl)-peptide + acceptor + H+ -> peptide + 5-L-glutamyl amino acid (involved in amino acid transport systems, processing of mercapturic acids, and in pathways of metabolism of prostaglandins, estrogens and leukotrienes) [Allison 1985]; (5-L-glutamyl)-peptide + acceptor + H+ -> peptide + 5-L-glutamyl amino acid (concurrent reactions: autotranspeptidation with another donor molecule as acceptor, and hydrolase reaction with H2O as acceptor) [Allison 1985]; (5-L-glutamyl)-peptide + acceptor + H+ <=> peptide + 5-L-glutamyl amino acid (involved in amino acid transport systems, processing of mercapturic acids, and in pathways of metabolism of prostaglandins, estrogens and leukotrienes) [Tate 1985]; glutathione + an amino acid => L-cysteinylglycine + 5-L-glutamyl-amino acid (involved in 5-L-glutamyl cycle of glutathione metabolism) [Tate 1985]; glutathione + an amino acid => L-cysteinylglycine + 5-L-glutamyl-amino acid (initial step of glutathione degradation) [Tate 1985]
Substrates and products in Mammalia: (5-L-glutamyl)-peptide + acceptor + H+ -> peptide + 5-L-glutamyl amino acid (stereospecificity) [Allison 1985]; (5-L-glutamyl)-peptide + acceptor + H+ -> peptide + 5-L-glutamyl amino acid (concurrent reaction: hydrolase reaction with H2O as acceptor) [Allison 1985]; (5-L-glutamyl)-peptide + acceptor + H+ -> peptide + 5-L-glutamyl amino acid (concurrent reaction: autotranspeptidation with another donor molecule as acceptor) [Allison 1985]; (5-L-glutamyl)-peptide + acceptor + H+ -> peptide + 5-L-glutamyl amino acid (acceptor specificity, overview) [Allison 1985, Tate 1985]; (5-L-glutamyl)-peptide + acceptor + H+ -> peptide + 5-L-glutamyl amino acid (Glu-donor is GSH) [Allison 1985]; (5-L-glutamyl)-peptide + acceptor + H+ -> peptide + 5-L-glutamyl amino acid (donor: glutathione disulfide) [Allison 1985, Tate 1985]; 5-L-glutamyl-4-nitroanilide + L-cysteinylglycine -> 4-nitroaniline + glutathione [Allison 1985]; glutathione + acceptor -> cysteinylglycine + 5-L-glutamyl-acceptor [Allison 1985]; glutathione + glutathione -> L-cysteinylglycine + 5-glutamyl-glutathione (autotranspeptidation) [Allison 1985]; glutathione + L-cysteinylglycine -> L-cysteinylglycine + glutathione [Allison 1985]; (5-L-glutamyl)-peptide + acceptor + H+ -> peptide + 5-L-glutamyl amino acid (donor binding site reacts with L- and to a lesser extent D-enantiomer) [Tate 1985]; (5-L-glutamyl)-peptide + acceptor + H+ -> peptide + 5-L-glutamyl amino acid (strict L-stereospecificity of 5-Glu-acceptor site) [Tate 1985]; 5-L-glutamyl-4-nitroanilide + glycylglycine -> 4-nitroaniline + 5-L-glutamylglycylglycine [Tate 1985]; 5-L-glutamyl-7-amido-4-methylcoumarin + glycylglycine -> 7-amino-4-methylcoumarin + 5-L-glutamyl-glycylglycine [Tate 1985]; glutathione + acceptor <=> cysteinylglycine + 5-L-glutamyl-acceptor (acceptor: amino acids) [Tate 1985]; glutathione + glutathione <=> L-cysteinylglycine + 5-glutamyl-glutathione (autotranspeptidation) [Tate 1985]; glutathione + H2O => L-cysteinylglycine + L-glutamate (hydrolase reaction, concurrent to (auto-)transpeptidation) [Tate 1985]
Activators (+) in Mammalia: hippurate (stimulates hydrolase reaction, inhibits transpeptidation) [Allison 1985, Tate 1985]; Maleate [Allison 1985, Tate 1985]; Free bile acids (activation) [Tate 1985]; Free bile acids (and their glycine and taurine conjugates) [Tate 1985]
Inhibitors (-) in Mammalia: 5,5'-dithiobis(2-nitrobenzoate) (no inhibition) [Allison 1985]; 5-glutamylhydrazones [Allison 1985, Tate 1985]; 5-L-glutamyl-2-(2-carboxyphenyl)hydrazine (i.e. anthglutin, strong, isolated from Penicillium oxalicum) [Allison 1985]; 6-diazo-5-oxo-L-norleucine [Allison 1985, Tate 1985]; Acetazolamide Maleate [Allison 1985]; Bromocresol green [Allison 1985]; iodoacetamide (irreversible) [Allison 1985]; L- or D-Serine/borate (formation of a tetrahedral complex at the active site) [Allison 1985]; L-(alphaS,5S)-alpha-Amino-3-chloro-4,5-dihydro-5-isoxazole acetic acid [Allison 1985]; L-azaserine [Allison 1985]; N-ethylmaleimide (weak) [Allison 1985]; p-chloromercuribenzoate (no inhibition) [Allison 1985]; phenylhydrazides [Allison 1985]; Sulfobromophthalein derivatives [Allison 1985]; Sulfophthalein derivatives [Allison 1985]; 5-glutamylphenylhydrazides [Tate 1985]; 5-L-glutamyl-2-(2-carboxyphenyl)hydrazine (i.e. anthglutin, strong, in vivo and in vitro, p-derivative less effective) [Tate 1985]; Acetazolamide Maleate (transpeptidase, not hydrolase reaction) [Tate 1985]; Free bile acids and their glycine and taurine conjugates [Tate 1985]; hippurate (transpeptidase, not hydrolase reaction) [Tate 1985]; L- or D-Serine/borate [Tate 1985]; L-(alphaS,5S)-alpha-Amino-3-chloro-4,5-dihydro-5-isoxazole acetic acid (i.e. AT-125; strong, irreversible) [Tate 1985]; L-azaserine (irreversible inactivation) [Tate 1985]
Ki in Mammalia: Ki values for diverse amino acids, overview [Allison 1985, Tate 1985]
Localisation in Mammalia: brush border (jejunum, microvilli) [Tate 1985]; extracellular [Tate 1985]; membrane (intrinsic membrane protein) [Tate 1985]
Source tissue in Mammalia: kidney [Allison 1985, Tate 1985]; epididymis [Tate 1985]; intestine [Tate 1985]; jejunum (outer space of epithelial membranes) [Tate 1985]; liver [Tate 1985]; distribution [Tate 1985]; pancreas [Tate 1985]; seminal plasma [Tate 1985]; spleen [Tate 1985]
Post-translational modification in Mammalia: glycoprotein [Tate 1985]

Protein in Arabidopsis thaliana: GGT1 (O65652), D22 (Q39078), GGT3 (Q9M0G0) [Storozhenko 2002]; GGT3 (Q9M0G0) [Grzam 2007, Ohkama-Ohtsu 2007]; GGT1 (O65652), GGT2 (Q680I5), GGT4 (Q9CAR5), GGT3 (Q9M0G0) [Martin 2007]; GGAT1 (Q9LR30) [Ohkama-Ohtsu 2008]; GGT2 (Q680I5), GGT1 (Q8VYW6), GGT3 (Q9M0G0) (ecotype Columbia; GGT2 (Q680I5): isoform GGT2; ecotype Columbia; GGT1 (Q8VYW6): isoform GGT1; ecotype Columbia; GGT3 (Q9M0G0): isoform GGT3; ecotype Columbia) [Destro 2011]
Natural substrates and products in Arabidopsis thaliana: glutathione + an amino acid -> L-cysteinylglycine + a 5-L-glutamyl-amino acid (initial step of glutathione degradation) [Storozhenko 2002]; L-Glu-4-nitroanilide + glutathione -> 4-nitroaniline + 5-L-glutamyl-glutathione (L-Glu-4-nitroanilide is a suicide substrate) [Storozhenko 2002]; gamma-glutamyl transpeptidase 4 catalyzes the first step of vacuolar degradation of glutathione conjugates. Hydrolysis of glutathione S-bimane is blocked in ggt4 null mutants of Arabidopsis thaliana. Accumulation of glutathione S-bimane in mutants and in wild-type plants treated with the high affinity GGT inhibitor acivicin shows that GGT4 is required to initiate the two step hydrolysis sequence [Grzam 2007]; GGT3 catalyzes the obligate initial step in GSH conjugate metabolism, and has an important role in protecting plants from some xenobiotic chemicals [Ohkama-Ohtsu 2007]; the rosettes of GGT1 knockouts show premature senescence after flowering [Martin 2007]; in the ggt1-1/ggt4-1/oxp1-1 triple mutant with no GGT activity in any organs except young siliques, the 5-oxoproline concentration in leaves is not different from that in oxp1-1 suggesting that GGTs are not major contributors to 5OP production in Arabidopsis [Ohkama-Ohtsu 2008]
Substrates and products in Arabidopsis thaliana: (5-L-glutamyl)-peptide + acceptor + H+ -> peptide + 5-L-glutamyl amino acid [Storozhenko 2002]; 5-D-glutamyl-4-nitroanilide + acceptor -> 4-nitroaniline + 5-D-glutamyl-acceptor [Storozhenko 2002]; 5-L-glutamyl-4-nitroanilide + glycylglycine -> 4-nitroaniline + 5-L-glutamylglycylglycine [Storozhenko 2002]; 5-L-glutamyl-7-amido-4-methylcoumarin + acceptor -> 7-amino-4-methylcoumarin + 5-L-glutamyl-acceptor [Storozhenko 2002]; 5-L-glutamyl 4-nitroanilide + Gly-Gly -> 4-nitroaniline + 5-L-glutamyl-Gly-Gly (in the standard GGT assay with gamma-glutamyl p-nitroanilide as substrate, GGT1 accounts for 80% to 99% of the activity in all tissues except seeds where GGT2 is 50% of the activity) [Martin 2007]; 5-L-glutamyl-4-methoxy-2-naphthylamide + glycylglycine -> 5-L-glutamyl-glycylglycine + 4-methoxy-2-naphthylamine [Destro 2011]; 5-L-glutamyl-4-nitroanilide + glycylglycine -> 5-L-glutamyl-glycylglycine + 4-nitroaniline [Destro 2011]
Inhibitors (-) in Arabidopsis thaliana: 4-nitroaniline (strong, competitive against glutathione) [Storozhenko 2002]; acivicin [Grzam 2007]; serine-borate (10 mM serine-borate inhibits enzyme activity; 10 mM serine-borate inhibits enzyme activity; 10 mM serine-borate inhibits enzyme activity; 10 mM serine-borate inhibits enzyme activity) [Destro 2011]
Ki in Arabidopsis thaliana: 0.25 mM for 4-nitroaniline [Storozhenko 2002]
KM in Arabidopsis thaliana: 0.25 mM for glutathione [Storozhenko 2002]; 0.8 mM for L-Glu-4-nitroanilide (recombinant enzyme) [Storozhenko 2002]
Expression in Arabidopsis thaliana: up-regulated (isoform GGT2 expression is enhanced in ggt1 knockout mutants, suggesting a compensatory effect to restore enzyme activity in the root apoplast. Supplementation with 0.1 mM glutathione results in the 4fold up-regulation of isoform GGT2 gene expression) [Destro 2011]
Localisation in Arabidopsis thaliana: extracellular (recombinant enzyme is extracellular in transgenic tabacco plants) [Storozhenko 2002]; membrane (membrane-bound) [Storozhenko 2002]; vacuole (membrane-bound) [Storozhenko 2002]; vacuole (lumen) [Grzam 2007]; vacuole [Ohkama-Ohtsu 2007]; extracellular [Martin 2007]; apoplast [Destro 2011]
Source tissue in Arabidopsis thaliana: flower (GGT3 is a major contributor to total GGT activity in roots, but a relatively minor contributor in other tissues) [Ohkama-Ohtsu 2007]; leaf (GGT3 is a major contributor to total GGT activity in roots, but a relatively minor contributor in other tissues) [Ohkama-Ohtsu 2007]; root (GGT3 is a major contributor to total GGT activity in roots, but a relatively minor contributor in other tissues) [Ohkama-Ohtsu 2007]; silique (GGT3 is a major contributor to total GGT activity in roots, but a relatively minor contributor in other tissues) [Ohkama-Ohtsu 2007]; stem (GGT3 is a major contributor to total GGT activity in roots, but a relatively minor contributor in other tissues) [Ohkama-Ohtsu 2007]; GGT2 activity is below the detection limit of the assay in leaves and most other tissues of Arabidopsis [Martin 2007]; GGT4 activity, if present in the roots and stems, is near the limit of detection [Martin 2007]; root [Martin 2007, Destro 2011]; root (GGT1 accounts for greater than 80% of the activity in stems and roots) [Martin 2007]; rosette (GGT1 accounts for nearly 100% of the activity in rosettes) [Martin 2007]; stem [Martin 2007]; stem (GGT1 accounts for greater than 80% of the activity in stems and roots) [Martin 2007]; leaf [Destro 2011]; seed [Destro 2011]; silique (isoform GGT2 only) [Destro 2011]
Variants in Arabidopsis thaliana: construction of transgenic Nicotiana tabacum plants via Agrobacterium tumefaciens transformation, functional extracellular overexpression of the Arabidopsis thaliana enzyme in leaves, transgenic and control plants show the same amount of glutathione degradation [Storozhenko 2002]
Molecular weight in Arabidopsis thaliana: amino acid sequence alignment, enzyme gene family [Storozhenko 2002]
Cloning in Arabidopsis thaliana: overexpression as His-tagged protein in Escherichia coli JM109, DNA sequence analysis [Storozhenko 2002]
Purification in Arabidopsis thaliana: recombinant His-tagged enzyme from E. coli [Storozhenko 2002]
Names used in Arabidopsis thaliana: gamma-glutamyl transpeptidase 4 [Grzam 2007]; GGT4 [Grzam 2007, Martin 2007, Ohkama-Ohtsu 2008]; GGT3 [Ohkama-Ohtsu 2007, Martin 2007]; At1g69820 [Martin 2007]; At4g29210 [Martin 2007]; At4g39640 [Martin 2007]; At4g39650 [Martin 2007]; GGT1 [Martin 2007, Ohkama-Ohtsu 2008]; GGT2 [Martin 2007]; gamma-glutamyl transferase [Destro 2011]; GGT1 (isoform) [Destro 2011]; GGT2 (isoform) [Destro 2011]; GGT3 (isoform) [Destro 2011]; GGT4 (isoform) [Destro 2011]

Protein in Bacillus amyloliquefaciens: studied in [Mu 2019, Saini 2021]; A0A1S5V3K5 (Bacillus amyloliquefaciens strain SMB469 with high GGT activity is isolated from a Korean traditional fermented soy food, Doenjang) [Lee 2017]
Natural substrates and products in Bacillus amyloliquefaciens: a (5-L-glutamyl)-peptide + an amino acid -> a peptide + a 5-L-glutamyl amino acid [Mu 2019, Lee 2017]
Substrates and products in Bacillus amyloliquefaciens: L-gamma-glutamyl-4-nitroanilide + glycylglycine -> 4-nitroaniline + 5-L-glutamyl-glycylglycine [Mu 2019]; L-glutamine + ethylamine -> NH3 + gamma-glutamylethylamine (GGT transfers the gamma-glutamyl moiety from L-Gln to ethylamine to form the product gamma-glutamylethylamine (L-theanine), product identification by mass spectrometry, optimization of reaction conditions, overview) [Mu 2019]; L-gamma-glutamyl-4-nitroanilide + glycine -> 4-nitroaniline + 5-L-glutamyl-glycine (very low activity) [Lee 2017]; L-gamma-glutamyl-4-nitroanilide + glycylglycine -> 4-nitroaniline + 5-L-glutamyl-glycylglycine (best substrate) [Lee 2017]; L-gamma-glutamyl-4-nitroanilide + L-arginine -> 4-nitroaniline + 5-L-glutamyl-L-arginine [Lee 2017]; L-gamma-glutamyl-4-nitroanilide + L-asparagine -> 4-nitroaniline + 5-L-glutamyl-L-asparagine [Lee 2017]; L-gamma-glutamyl-4-nitroanilide + L-histidine -> 4-nitroaniline + 5-L-glutamyl-L-histidine [Lee 2017]; L-gamma-glutamyl-4-nitroanilide + L-isoleucine -> 4-nitroaniline + 5-L-glutamyl-L-isoleucine [Lee 2017]; L-gamma-glutamyl-4-nitroanilide + L-leucine -> 4-nitroaniline + 5-L-glutamyl-L-leucine [Lee 2017]; L-gamma-glutamyl-4-nitroanilide + L-lysine -> 4-nitroaniline + 5-L-glutamyl-L-lysine [Lee 2017]; L-gamma-glutamyl-4-nitroanilide + L-methionine -> 4-nitroaniline + 5-L-glutamyl-L-methionine [Lee 2017]; L-gamma-glutamyl-4-nitroanilide + L-phenylalanine -> 4-nitroaniline + 5-L-glutamyl-L-phenylalanine [Lee 2017]; L-gamma-glutamyl-4-nitroanilide + L-threonine -> 4-nitroaniline + 5-L-glutamyl-L-threonine [Lee 2017]; L-gamma-glutamyl-4-nitroanilide + L-tryptophan -> 4-nitroaniline + 5-L-glutamyl-L-tryptophan [Lee 2017]; L-gamma-glutamyl-4-nitroanilide + L-valine -> 4-nitroaniline + 5-L-glutamyl-L-valine [Lee 2017]; substrate specificity for gamma-glutamyl acceptors with L-gamma-glutamyl-4-nitroanilide as gamma-glutamyl donor, overview. No activity with L-proline, poor activity with glycine [Lee 2017]
KM in Bacillus amyloliquefaciens: 0.214 mM for L-gamma-glutamyl-4-nitroanilide (recombinant extracellular enzyme, pH 9.0, 40°C) [Mu 2019]
Specific activity in Bacillus amyloliquefaciens: 55 µmol/min/mg (purified recombinant extracellular enzyme, pH 9.0, 40°C, substrate L-gamma-glutamyl-4-nitroanilide) [Mu 2019]; 17.8 µmol/min/mg (purified recombinant His6-tagged enzyme, substrates L-gamma-glutamyl-4-nitroanilide and glycylglycine, pH 9.0, 40°C) [Lee 2017]
Function in Bacillus amyloliquefaciens: evolution (the deduced amino acid sequence of Bacillus amyloliquefaciens BaGGT469 is almost identical to that of Bacillus amyloliquefaciens BaGGT42 with the exception of only two amino acid residues (Val349Ile and Ser383Ala)) [Lee 2017]; physiological function (gamma-glutamyltranspeptidase (GGT) catalyzes the cleavage of gamma-glutamyl compounds and the transfer of gamma-glutamyl moiety to water or to amino acid/peptide acceptors) [Lee 2017]
Localisation in Bacillus amyloliquefaciens: extracellular [Lee 2017]
Post-translational modification in Bacillus amyloliquefaciens: proteolytic modification (the two separate polypeptide chains of 45.7 and 19.7 kDa forming the GGT heterodimeric enzyme are generated via autocatalytic cleavage from a precursor) [Lee 2017]
Subunits in Bacillus amyloliquefaciens: heterodimer (1 * 46000, large subunit, + 1 * 22000, small subunit, His6-tagged enzyme, SDS-PAGE) [Mu 2019]; heterodimer (1 * 45700 + 1 * 19700, recombinant extracellular C-terminally His6-tagged enzyme, SDS-PAGE) [Lee 2017]
Molecular weight in Bacillus amyloliquefaciens: 64509 Da (sequence calculation) [Lee 2017]
pH optimum in Bacillus amyloliquefaciens: 9 (recombinant enzyme) [Mu 2019]; 10 [Lee 2017]
pH range in Bacillus amyloliquefaciens: 5-11 (46/75/64% relative activity at pH 7.0/8.0/10.0, respectively, recombinant enzyme, profile overview) [Mu 2019]; 4-10 (BaGGT469 shows the highest activity towards L-gamma-glutamyl-4-nitroanilide with diglycine acceptor in 50 mM borate-NaOH buffer at pH 10.0. The enzymatic activity at the alkaline pH range of pH 8.0-9.0 is 92.6-95.9% relative to that at optimum pH. BaGGT469 is much less active in the acidic pH range from pH 4.0-6.0) [Lee 2017]
Temperature optimum in Bacillus amyloliquefaciens: 40 °C (recombinant enzyme) [Mu 2019]; 60 °C [Lee 2017]
Temperature range in Bacillus amyloliquefaciens: 20-70 °C (40/56/34/20/6% relative activity at 20/30/50/60/70°C, respectively, recombinant enzyme, profile overview) [Mu 2019]; 30-70 °C (activity range, 8.9% of maximal activity at 70°C, profile overview) [Lee 2017]
pH stability in Bacillus amyloliquefaciens: 5-11 (25°C, 7 h, 80% activity or higher is retained at pH 7.0-10.0 and, in all cases, it is above 50% at pH 5.0-11.0) [Mu 2019]
Thermal stability in Bacillus amyloliquefaciens: 40-50 °C (there is hardly any activity loss of the purified recombinant enzyme after preincubation at 40 °C for 72 h, but the activity drops to 7.5% after preincubation for 8 h at 50°C) [Mu 2019]; 40-60 °C (thermal stability of BaGGT469 is extremely low and its residual activity is completely lost within 10 min at 60°C. But BaGGT469 is quite stable in the presence of substrate at 40°C) [Lee 2017]
Storage in Bacillus amyloliquefaciens: 40°C, purified recombinant extracellular enzyme, 72 h, 90% of initial activity remaining, and more than 50% of initial activity after being maintained at different pH values for 24 h [Mu 2019]
Cloning in Bacillus amyloliquefaciens: gene ggt, recombinant expression of His6-tagged enzyme in Bacillus subtilis strain 168 (pHT43-spAmyQ-ggtDELTAsp) under control of the Plac promoter, extracellular secretion, subcloning in Escherichia coli strain DH5alpha, method optimization. Dual-signal peptides promote more secretion than a single signal peptide [Mu 2019]; gene BaGGT469, DNA and amino acid sequence determination and analysis, sequence comparisons, recombinant expression of extracellular C-terminally His6-tagged enzyme in Bacillus subtilis strain KCTC 3135 and in Escherichia coli strain BL21(DE3) [Lee 2017]; expression in Bacillus subtilis KCTC 3135 [Saini 2021]
Purification in Bacillus amyloliquefaciens: recombinant His6-tagged eextracellular enzyme from Bacillus subtilis strain 168 by nickel affinity chromatography [Mu 2019]; recombinant extracellular C-terminally His6-tagged enzyme from Escherichia coli strain BL21(DE3) by nickel affinity chromatography [Lee 2017]
Application in Bacillus amyloliquefaciens: synthesis (the recombinant extracellular enzyme is used for enzymatic synthesis of L-theanine, which is performed at optimal conditions: 20 mM L-Gln, 100 mM ethylamine-HCl, 0.5 U/ml BaGGT, incubated at 40°C for 6 h, 200 rpm) [Mu 2019]; synthesis (enzymatic synthesis of L-theanine) [Saini 2021]
Names used in Bacillus amyloliquefaciens: BaGGT [Mu 2019]; gamma-glutamyltranspeptidase [Mu 2019, Lee 2017]; GGT [Mu 2019, Lee 2017, Saini 2021]; BaGGT469 [Lee 2017]; see also EC 3.4.19.13 [Lee 2017]; gamma-glutamyl transpeptidase [Saini 2021]

Protein in Lentinula edodes: shiitake mushroom [Iwami 1975a, Iwami 1975b]
Natural substrates and products in Lentinula edodes: lentinic acid + amino acid -> desglutamyl lentinic acid + 5-L-glutamylamino acid (function in aroma evolution from lentinic acid) [Iwami 1975b]
Substrates and products in Lentinula edodes: (5-L-glutamyl)-peptide + acceptor + H+ -> peptide + 5-L-glutamyl amino acid (concurrent reaction: hydrolase reaction with H2O as acceptor) [Iwami 1975a, Iwami 1975b]; (5-L-glutamyl)-peptide + acceptor + H+ -> peptide + 5-L-glutamyl amino acid (concurrent reaction: autotranspeptidation with another donor molecule as acceptor) [Iwami 1975a, Iwami 1975b]; (5-L-glutamyl)-peptide + acceptor + H+ -> peptide + 5-L-glutamyl amino acid (acceptor specificity, overview) [Iwami 1975a]; (5-L-glutamyl)-peptide + acceptor + H+ -> peptide + 5-L-glutamyl amino acid (Glu-donor is GSH) [Iwami 1975a]; 5-L-glutamyl-4-nitroanilide + (S)-2-aminobutyrate -> 4-nitroaniline + N-[(1S)-1-carboxypropyl]-L-glutamine (alpha-enantiomer of aminobutyrate) [Iwami 1975a]; 5-L-glutamyl-4-nitroanilide + glycine -> 4-nitroaniline + 5-L-glutamyl-glycine [Iwami 1975a]; 5-L-glutamyl-4-nitroanilide + glycylglycine -> 4-nitroaniline + 5-L-glutamylglycylglycine [Iwami 1975a]; 5-L-glutamyl-4-nitroanilide + L-alanine -> 4-nitroaniline + 5-L-glutamyl-L-alanine [Iwami 1975a]; 5-L-glutamyl-4-nitroanilide + L-arginine -> 4-nitroaniline + 5-L-glutamyl-L-arginine [Iwami 1975a]; 5-L-glutamyl-4-nitroanilide + L-aspartate -> 4-nitroaniline + 5-L-glutamyl-L-aspartate [Iwami 1975a]; 5-L-glutamyl-4-nitroanilide + L-cysteine -> 4-nitroaniline + 5-L-glutamyl-L-cysteine [Iwami 1975a]; 5-L-glutamyl-4-nitroanilide + L-glutamate -> 4-nitroaniline + 5-L-glutamyl-L-glutamate [Iwami 1975a]; 5-L-glutamyl-4-nitroanilide + L-glutamine -> 4-nitroaniline + 5-L-glutamyl-L-glutamine [Iwami 1975a]; 5-L-glutamyl-4-nitroanilide + L-histidine -> 4-nitroaniline + 5-L-glutamyl-L-histidine [Iwami 1975a]; 5-L-glutamyl-4-nitroanilide + L-hydroxyproline -> 4-nitroaniline + 5-L-glutamyl-L-hydroxyproline [Iwami 1975a]; 5-L-glutamyl-4-nitroanilide + L-leucine -> 4-nitroaniline + 5-L-glutamyl-L-leucine [Iwami 1975a]; 5-L-glutamyl-4-nitroanilide + L-lysine -> 4-nitroaniline + 5-L-glutamyl-L-lysine [Iwami 1975a]; 5-L-glutamyl-4-nitroanilide + L-methionine -> 4-nitroaniline + 5-L-glutamyl-L-methionine [Iwami 1975a]; 5-L-glutamyl-4-nitroanilide + L-phenylalanine -> 4-nitroaniline + 5-L-glutamyl-L-phenylalanine [Iwami 1975a]; 5-L-glutamyl-4-nitroanilide + L-proline -> 4-nitroaniline + 5-L-glutamyl-L-proline [Iwami 1975a]; 5-L-glutamyl-4-nitroanilide + L-serine -> 4-nitroaniline + 5-L-glutamyl-L-serine [Iwami 1975a]; 5-L-glutamyl-4-nitroanilide + L-threonine -> 4-nitroaniline + 5-L-glutamyl-L-threonine [Iwami 1975a]
Substrates and products in Lentinula edodes: 5-L-glutamyl-4-nitroanilide + L-tryptophan -> 4-nitroaniline + 5-L-glutamyl-L-tryptophan [Iwami 1975a]; 5-L-glutamyl-4-nitroanilide + L-valine -> 4-nitroaniline + 5-L-glutamyl-L-valine [Iwami 1975a]; 5-L-glutamyl-4-nitroanilide + S-alkylcysteine sulfoxide -> 4-nitroaniline + 5-L-glutamyl-S-alkylcysteine sulfoxide (best substrates) [Iwami 1975a]; glutathione + acceptor -> cysteinylglycine + 5-L-glutamyl-acceptor (acceptor: hydroxylamine) [Iwami 1975a]; L-Glu-4-nitroanilide + glutathione -> 4-nitroaniline + 5-L-glutamyl-glutathione [Iwami 1975a]; 5-L-glutamyl-4-nitroanilide + acceptor -> 4-nitroaniline + 5-L-glutamyl-acceptor [Iwami 1975b]; lentinic acid + amino acid -> desglutamyl lentinic acid + 5-L-glutamylamino acid (best acceptor is S-alkylcysteine sulfoxide) [Iwami 1975b]
Inhibitors (-) in Lentinula edodes: Ca2+ (no inhibition) [Iwami 1975a]; Cu2+ (strong) [Iwami 1975a]; EDTA (no inhibition) [Iwami 1975a]; Hg2+ (strong) [Iwami 1975a]; L- or D-Serine/borate (1:1 mixture, strong) [Iwami 1975a]; Mg2+ (no inhibition) [Iwami 1975a]; no inhibition by arsenite, citrate, cyanide and borate [Iwami 1975a]; p-chloromercuribenzoate (strong) [Iwami 1975a]; phosphate [Iwami 1975a]; Zn2+ (strong) [Iwami 1975a]; L- or D-Serine/borate [Iwami 1975b]
KM in Lentinula edodes: 4 mM for L-Glu-4-nitroanilide [Iwami 1975a]
Localisation in Lentinula edodes: microsome [Iwami 1975a]
Source tissue in Lentinula edodes: fruit body [Iwami 1975a, Iwami 1975b]
pH optimum in Lentinula edodes: 7.6 [Iwami 1975a]; 6.5 (hydrolase reaction) [Iwami 1975b]; 9 (above, transpeptidation) [Iwami 1975b]
pH range in Lentinula edodes: 6.5-9.5 (about half-maximal activity at pH 6.5 and 9.5) [Iwami 1975a]
Temperature optimum in Lentinula edodes: 37 °C (assay at) [Iwami 1975b]
Thermal stability in Lentinula edodes: 40 °C (stable below) [Iwami 1975a]; 65 °C (inactivation, GSH and serine/borate protect) [Iwami 1975a]
Purification in Lentinula edodes: partial [Iwami 1975a, Iwami 1975b]

References:
[Franþois 1979] Franþois, C.; Calberg-Bacq, C.M.; Gosselin, L.; Kozma, S.; Osterrieth, P.M. Identification, partial purification and biochemical characterization of gamma-glutamyltranspeptidase present as a membrane component in skimmed milk and milk fat-globule membranes, and in mammary-tumour virus from the milk of infected mice (1979), Biochim. Biophys. Acta, 567, 106-115.
[Allison 1985] Allison, D. gamma-Glutamyl transpeptidase: kinetics and mechanism (1985), Methods Enzymol., 113, 419-437.
[Tate 1985] Tate, S.S.; Meister, A. gamma-Glutamyl transpeptidase from kidney (1985), Methods Enzymol., 113, 400-419.
[Iwami 1975a] Iwami, K.; Yasumoto, K.; Nakamura, K.; Mitsuda, H. Properties of gamma-glutamyltransferase from Lentinus edodes (1975), Agric. Biol. Chem., 39, 1933-1940.
[Iwami 1975b] Iwami, K.; Yasumoto, K.; Nakamura, K.; Mitsuda, H. Reactivity of Lentinus gamma-glutamyltransferase with lentinic acid as the principal endogenous substrate (1975), Agric. Biol. Chem., 39, 1941-1946.
[Storozhenko 2002] Storozhenko, S.; Belles-Boix, E.; Babiychuk, E.; Herouart, D.; Davey, M.W.; Slooten, L.; Van Montagu, M.; Inze, D.; Kushnir, S. gamma-Glutamyl transpeptidase in transgenic tobacco plants. Cellular localization, processing, and biochemical properties (2002), Plant Physiol., 128, 1109-1119.
[Hiramatsu 2007] Hiramatsu, K.; Asaba, Y.; Takeshita, S.; Nimura, Y.; Tatsumi, S.; Katagiri, N.; Niida, S.; Nakajima, T.; Tanaka, S.; Ito, M.; Karsenty, G.; Ikeda, K. Overexpression of gamma-glutamyltransferase in transgenic mice accelerates bone resorption and causes osteoporosis (2007), Endocrinology, 148, 2708-2715.
[Grzam 2007] Grzam, A.; Martin, M.N.; Hell, R.; Meyer, A.J. gamma-Glutamyl transpeptidase GGT4 initiates vacuolar degradation of glutathione S-conjugates in Arabidopsis (2007), FEBS Lett., 581, 3131-3138.
[Ohkama-Ohtsu 2007] Ohkama-Ohtsu, N.; Zhao, P.; Xiang, C.; Oliver, D.J. Glutathione conjugates in the vacuole are degraded by gamma-glutamyl transpeptidase GGT3 in Arabidopsis (2007), Plant J., 49, 878-888.
[Martin 2007] Martin, M.N.; Saladores, P.H.; Lambert, E.; Hudson, A.O.; Leustek, T. Localization of members of the gamma-glutamyl transpeptidase family identifies sites of glutathione and glutathione S-conjugate hydrolysis (2007), Plant Physiol., 144, 1715-1732.
[Ohkama-Ohtsu 2008] Ohkama-Ohtsu, N.; Oikawa, A.; Zhao, P.; Xiang, C.; Saito, K.; Oliver, D.J. A gamma-glutamyl transpeptidase-independent pathway of glutathione catabolism to glutamate via 5-oxoproline in Arabidopsis (2008), Plant Physiol., 148, 1603-1613.
[Wainford 2008] Wainford, R.D.; Weaver, R.J.; Stewart, K.N.; Brown, P.; Hawksworth, G.M. Cisplatin nephrotoxicity is mediated by gamma glutamyltranspeptidase, not via a C-S lyase governed biotransformation pathway (2008), Toxicology, 249, 184-193.
[Destro 2011] Destro, T.; Prasad, D.; Martignago, D.; Bernet, I.L.; Trentin, A.R.; Renu, I.K.; Ferretti, M.; Masi, A. Compensatory expression and substrate inducibility of gamma-glutamyl transferase GGT2 isoform in Arabidopsis thaliana (2011), J. Exp. Bot., 62, 805-814.
[Mu 2019] Mu, D.; Li, H.; Chen, Q.; Zhu, J.; Wu, X.; Luo, S.; Zhao, Y.; Wang, L.; Jiang, S.; Li, X.; Zheng, Z. Secretion of Bacillus amyloliquefaciens gamma-glutamyltranspeptidase from Bacillus subtilis and its application in enzymatic synthesis of L-theanine (2019), J. Agric. Food Chem., 67, 14129-14136 .
[Lee 2017] Lee, J.; Lee, J.; Nam, G.; Son, B.; Jang, M.; Lee, S.; Hurh, B.; Kim, T. Heterologous expression and enzymatic characterization of gamma-glutamyltranspeptidase from Bacillus amyloliquefaciens (2017), J. Microbiol., 55, 147-152 .
[Saini 2021] Saini, M.; Kashyap, A.; Bindal, S.; Saini, K.; Gupta, R. Bacterial gamma-glutamyl transpeptidase, an emerging biocatalyst insights into structure-function relationship and its biotechnological applications (2021), Front. Microbiol., 12, 641251.